A biochemical reaction

Equation:
(S)-3-Methyl-2-oxopentanoic acid + CoA + 2 Oxidized ferredoxin <=> (S)-2-Methylbutanoyl-CoA + CO2 + 2 Reduced ferredoxin + H+

Compounds:
- CoA (C00010, C21H36N7O16P3S)
- CO2 (C00011, CO2)
- H+ (C00080, H)
- Reduced ferredoxin (C00138)
- Oxidized ferredoxin (C00139)
- (S)-3-Methyl-2-oxopentanoic acid (C00671, C6H10O3)
- (S)-2-Methylbutanoyl-CoA (C15980, C26H44N7O17P3S)

Substrate-product pairs:
- CoA / (S)-2-Methylbutanoyl-CoA (RC00004)
- (S)-3-Methyl-2-oxopentanoic acid / (S)-2-Methylbutanoyl-CoA (RC02856)

Pathways:
- Valine, leucine and isoleucine degradation (map00280)
- Metabolic pathways (map01100)
- 2-Oxocarboxylic acid metabolism (map01210)

Name of this reaction: (S)-3-methyl-2-oxopentanoate:ferredoxin oxidoreductase (decarboxylating; CoA-2-methylbutanoylating)
KEGG reaction R08567

Enzymes:
- 3-methyl-2-oxobutanoate dehydrogenase (ferredoxin) (EC 1.2.7.7)

Orthologs:
- 2-oxoisovalerate ferredoxin oxidoreductase alpha subunit (vorA, K00186)
- 2-oxoisovalerate ferredoxin oxidoreductase beta subunit (vorB, K00187)
- 2-oxoisovalerate ferredoxin oxidoreductase delta subunit (vorD, K00188)
- 2-oxoisovalerate/pyruvate ferredoxin oxidoreductase gamma subunit (vorG, porG, K00189)
